Curated chemical-gene interactions, Comparative Toxicogenomics Database
Organism: Mus musculus

Effects on cell and tissue processes:
- [Arsenic affects amino acid metabolic process] which results in increased abundance of the compound, in Serum (PMID 37888683)
- [Diquat affects amino acid metabolic process] which results in decreased abundance of the compound, in Kidney (PMID 36851058)
- GW 4064 affects the reaction [[Arsenic affects amino acid metabolic process] which results in increased abundance of the compound], in Serum (PMID 37888683)
- [tris(chloroethyl)phosphate affects fatty acid metabolic process] which results in decreased abundance of the compound, in Liver (PMID 35780845)

Compound: phenylacetylglycine (MeSH C022050)
